MNXR168795: reaction in the MetaNetX namespace

Reaction: uridine + a 3'-end 2',3'-cyclophospho-uridine-RNA = a 3'-end uridylyl-uridine-RNA
Not balanced or not checked.
Compounds:
- uridine (MNXM1103104; chebi:16704), C9H12N2O6, charge 0, SMILES O=C1C=CN([C@@H]2O[C@H](CO)[C@@H](O)[C@H]2O)C(=O)N1
- a 3'-end 2',3'-cyclophospho-uridine-RNA (MNXM1563252; rheaG:17385)
- a 3'-end uridylyl-uridine-RNA (MNXM1563251; rheaG:17384)

The same reaction in each source database:
- Rhea 46052: a 3'-end uridylyl-uridine-RNA = a 3'-end 2',3'-cyclophospho-uridine-RNA + uridine
